DMBT1
Organism: Homo sapiens
Identifier: Q9UGM3
Protein name: Scavenger receptor cysteine-rich domain-containing protein DMBT1

Regulation collected from pathway and interaction resources:
1. ESR2 (Estrogen receptor beta) induces transcription of DMBT1 [HTRI, HTRIdb, DoRothEA confidence D; PMID 20034404]
2. Binding partners, no direction known: SFTPA1 [HPRD, Lit-BM-17; PMID 10101009]; SFTPD [BioGRID, HINT, HPRD, InnateDB, Lit-BM-17; PMID 9153228, 10101009]

Intercellular roles and location: ecm, extracellular, intracellular, secreted, secreted receptor